MNXR131908: reaction in the MetaNetX namespace

Reaction: diphosphate (MNXM11) + HPr (MNXM3033) = HPr(Ser-P) (MNXM164833) + phosphate (MNXM9)
Not balanced or not checked.
Compounds:
- diphosphate (MNXM11; chebi:33019), HO7P2, charge -3, SMILES [H]OP(=O)([O-])OP(=O)([O-])[O-]
- HPr (MNXM3033; seedM:cpd16155)
- HPr(Ser-P) (MNXM164833; sabiorkM:24700)
- phosphate (MNXM9; chebi:43474), HO4P, charge -2, SMILES [H]OP(=O)([O-])[O-]
EC numbers: 2.7.11

The same reaction in each source database:
- SABIO-RK 13279: Phosphate + HPr(Ser-P) = Diphosphate + Phosphocarrier protein HPr
